L-threonine biosynthesis in Methanopyrus kandleri (strain AV19 / DSM 6324 / JCM 9639 / NBRC 100938)

Class: Amino-acid biosynthesis

Sub-pathway: L-threonine from L-aspartate
Step 4 of 5: Homoserine kinase, gene thrB (MK0333), UniProt Q8TYG6, EC 2.7.1.39
  L-homoserine + ATP = O-phospho-L-homoserine + ADP + H(+) [RHEA:13985]
  Location: Cytoplasm
  Function: Catalyzes the ATP-dependent phosphorylation of L-homoserine to L-homoserine phosphate.
  Evidence for the pathway: by sequence model
